TTTY2B (Homo sapiens): relations recorded in Comparative Toxicogenomics Database

TTTY2B is affected by amphotericin B [PMID 28534445].